WARS1 (Homo sapiens): relations recorded in Comparative Toxicogenomics Database
This database curates links between chemicals and genes. Its gene-to-gene pairs are inferred by rule, often only because both genes are linked to the same chemical, so the cited papers may not show a direct effect.

WARS1 has its expression controlled by FGF2 [PMID 37664457]; NOG [PMID 27188386]; TP53 [PMID 15016801].
WARS1 has its state changed by OGA.
WARS1 is affected by (-)-epigallocatechin 3-gallate [PMID 22079256]; 1-nitropyrene [PMID 19041380]; 17beta-estradiol [PMID 15159206, 15757668, 17823450, 21185374]; 17beta-hydroxy-17-methylestra-4,9,11-trien-3-one [PMID 17152098]; 2,2',4,4'-Tetrabromodiphenyl ether [PMID 19095052]; 4,4'-sulfonyldiphenol [PMID 34186270]; 4-hydroxyphenyl retinamide [PMID 16671099, 28973697]; 5-fluorouracil; AM-251 [PMID 16500647]; Arsenic Trioxide [PMID 19364129]; Bisphenol B [PMID 34186270]; Cuprizon [PMID 34122009]; Delta(9)-tetrahydrocannabinol [PMID 18454173]; FR900359 [PMID 37730182]; L-ascorbic acid [PMID 19197388]; N-methyl-4-phenylpyridinium [PMID 16026605, 24810058, 28801915]; N-methyl-N'-nitro-N-nitrosoguanidine [PMID 12634122]; Nonylphenol [PMID 15159206]; Resveratrol [PMID 12002526, 12569576]; S-(1,2-dichlorovinyl)-L-cysteine [PMID 35811015]; T-2 toxin [PMID 31863870, 34581912]; acetylsalicylic acid [PMID 11906190, 15928584]; acrylamide [PMID 28959563, 32763439]; all-trans-retinoic acid [PMID 15498508, 17218384, 33167477]; antimycin A [PMID 33512557].
WARS1 is affected by aristolochic acid A [PMID 33212167]; arsenite(3-) [PMID 22959463]; atrazine [PMID 22378314]; benzatropine [PMID 34122009]; benzo[a]pyrene [PMID 27901495]; bicalutamide [PMID 15638997]; bisphenol A [PMID 20678512, 25181051, 29275510, 30903817, 34186270, 34947998 and 1 more]; bisphenol F [PMID 34186270]; butan-1-ol [PMID 29432896]; cadmium dichloride [PMID 18261755, 25596134, 25993096]; carbamazepine [PMID 25979313]; chloroacetaldehyde [PMID 25596134]; cidofovir anhydrous [PMID 25596134]; cisplatin [PMID 25596134]; clodronic acid [PMID 25596134]; clozapine [PMID 34122009]; cobalt dichloride [PMID 19320972]; copper(II) sulfate [PMID 19549813]; cyclosporin A [PMID 20106945, 21632981, 22147139, 23830897, 25562108, 25596134 and 1 more]; deguelin [PMID 33512557]; deoxynivalenol [PMID 31863870]; dexamethasone [PMID 25047013]; diethylstilbestrol [PMID 15159206]; dioxygen [PMID 25596134]; disodium selenite [PMID 24383545].
WARS1 is affected by dorsomorphin [PMID 27188386]; doxorubicin [PMID 29803840]; ellagic acid [PMID 12002526]; enzyme inhibitor [PMID 23301498]; estriol [PMID 15159206]; estrone [PMID 15159206]; ethyl methanesulfonate [PMID 23649840]; fenpyroximate [PMID 33512557]; gallic acid [PMID 34408198]; genistein [PMID 15159206, 15757668, 26865667]; haloperidol [PMID 34122009]; ifosfamide [PMID 25596134]; ivermectin [PMID 32959892]; lamivudine [PMID 15784690]; lipopolysaccharide [PMID 35811015]; methylmercury chloride [PMID 28001369]; methylmercury compound [PMID 18959786]; nickel atom [PMID 24768652, 25583101]; paracetamol [PMID 29067470]; perfluorononanoic acid [PMID 21984479, 32588087]; perfluorooctane-1-sulfonic acid [PMID 36864359]; perfluorooctanoic acid [PMID 26879310]; phenylmercury acetate [PMID 26272509, 27188386]; picoxystrobin [PMID 33512557]; piroxicam [PMID 21858171].
WARS1 is affected by potassium bromate [PMID 30559759]; potassium chromate [PMID 22079256]; pyrimidifen [PMID 33512557]; sodium arsenite [PMID 28595984, 34032870]; sunitinib [PMID 31533062]; tamibarotene [PMID 15498508]; tamoxifen [PMID 19155303]; temozolomide [PMID 31758290]; thapsigargin [PMID 22378314, 29453283, 35544339]; thifluzamide [PMID 33512557]; triterpene [PMID 18422750]; tunicamycin [PMID 22378314, 29453283, 33545341]; urethane [PMID 28818685]; valproic acid [PMID 17292431, 23179753, 25192806, 25979313, 26272509, 27188386 and 1 more]; zidovudine [PMID 15784690].